Left side:
- L-methionine [L-methionine zwitterion] (outside): CHEBI:57844; formula C5H11NO2S, charge 0; SMILES CSCC[C@H]([NH3+])C(=O)[O-]
- H(+) [hydron] (outside): CHEBI:15378; formula H, charge 1; SMILES [H+]
Right side:
- L-methionine [L-methionine zwitterion] (inside): CHEBI:57844; formula C5H11NO2S, charge 0; SMILES CSCC[C@H]([NH3+])C(=O)[O-]
- H(+) [hydron] (inside): CHEBI:15378; formula H, charge 1; SMILES [H+]
Status: approved, transport across a membrane, chemically balanced.

Enzymes curated in Swiss-Prot (1 proteins, 1 organisms):
- Arabidopsis thaliana (Mouse-ear cress): CAT6, Cationic amino acid transporter 6 (Q9LZ20; physiological direction left-to-right; curator inference; PMID:17052324)

Literature: PMID:8567681, PMID:9148914, PMID:12148530

These participants make up RHEA:87787: L-methionine(out) + H(+)(out) = L-methionine(in) + H(+)(in)
Cross-references: MetaCyc RXN-14652
